Organism: Clostridium acetobutylicum ATCC 824
Source: RegPrecise 3
Regulator type: RNA regulatory element
Size: 1 genes in 1 operons
Method: comparative genomics reconstruction; positions are relative to the first gene's start codon

Regulated operons:
- rplS. Element: AGGCGGTCCTCTGTC... at -61 (score 23.4). Genes: rplS (CAC1759): LSU ribosomal protein L19p.

Regulon: L19_leader regulon
Biological process: Ribosome biogenesis
Regulator family: RF00556
Regulog: L19_leader - Clostridiaceae
